Cell Death in Hepatocellular Carcinoma: Pathogenesis and Therapeutic Opportunities
Cell Death in Hepatocellular Carcinoma: Pathogenesis and Therapeutic Opportunities. Ester García-Pras, et al. Cancers (Basel). 2022 Jan;14(1):48. PMC8750350, F1

Programmed cell death pathways initiated by TNF and FAS: (A) The TNF–TNFR1 cascade simultaneously activates proapoptotic and antiapoptotic signals, and diverse signaling complexes are formed. Complex I, composed by the adaptor protein TRADD, the receptor RIPK1, and the E3 ligase TRAF2, enables the recruitment of the inhibitor NF-ƙB kinase complex, comprising IKKα/β and NEMO. Subsequently, the inhibitor of NF-ƙB (IƙBα) is ubiquitinated and NF-ƙB translocates to the nucleus, promoting the expression of survival and antiapoptotic genes such as Bcl2 and c-FLIP. (B) In the FAS/TRAIL-mediated apoptotic pathway, binding of FASL/TRAIL to their cognate receptors results in FAS clustering and binding to FADD. TRADD dissociates from complex I and associates with FADD to form complex IIa, which triggers caspase-8 activation and, consequently, apoptosis. Complex IIb, or ripoptosome, is highly dependent on RIPK1 activity, and represents an alternative death complex that induces apoptosis through direct activation of caspase-8. (C) In contrast, caspase-8 can be inhibited under certain physiological or pharmacological conditions, promoting the shift from the ripoptosome-induced apoptosis to necroptosis, a form of programmed necrosis via complex IIc or necrosome. RIPK3 mediates the phosphorylation of MLKL, resulting in its conformational change and oligomerization. This allows MLKL to bind to plasma membrane lipids and form a pore that leads to cell lysis. Release of cellular components (cytokines, chemokines and DAMPs) perpetuates liver inflammation and fibrogenesis in a pro-tumoral microenvironment, thus promoting HCC development. Abbreviations: Bcl2, B-cell lymphoma 2; Casp-3, caspase-3; c-FLIP, cellular FLICE-like inhibitory protein; DAMPs, damage-associated molecular patterns; FAS, FS-7-associated surface antigen; FADD, FAS-associated death domain protein; FASR, FAS receptor; FASL, FAS ligand; MLKL, mixed lineage kinase domain-like protein; NF-ƙB, nuclear factor kappa-light-chain-enhancer of activated B cells; RIPK1, serine/threonine-protein kinase 1; TNF, tumor necrosis factor; TRADD, TNFRSF1A-associated via death domain; TRAF2, receptor-associated factor; TRAIL, Targeting TNF-related apoptosis-inducing ligand. Created with BioRender.com.

Candidate Homo sapiens genes, from OCR of the figure and alias matching: RIPK1, TRADD, TRAF2, TNF, BCL2, FAS, FADD, CASP8, CASP3, RIPK3, MLKL
Candidate Mus musculus genes, from OCR of the figure and alias matching: Ripk1, Tradd, Traf2, Tnf, Bcl2, Fas, Fadd, Casp8, Casp3, Ripk3, Mlkl
